Events in order:
1. Molecular initiating event: Inhibition, Cyclooxygenase activity [molecular level]
2. Key event: Reduced, Prostaglandin E2 concentration, hypothalamus [tissue level]
3. Key event: Reduced, Gonadotropin releasing hormone, hypothalamus [tissue level]
4. Key event: Reduced, Luteinizing hormone (LH), plasma [tissue level]
5. Key event: Reduced, Maturation inducing steroid, plasma [tissue level]
6. Key event: Reduced, Maturation inducing steroid receptor signalling, oocyte [tissue level]
7. Key event: Increased, cyclic adenosine monophosphate [tissue level]
8. Key event: Reduced, Meiotic prophase I/metaphase I transition, oocyte [cellular level]
9. Adverse outcome: Reduced, Reproductive Success [individual level]
10. Adverse outcome: Decrease, Population growth rate [population level]

Causal links:
- Inhibition, Cyclooxygenase activity -> Reduced, Prostaglandin E2 concentration, hypothalamus (adjacent, evidence moderate, quantitative understanding low)
- Reduced, Prostaglandin E2 concentration, hypothalamus -> Reduced, Gonadotropin releasing hormone, hypothalamus (adjacent, evidence high, quantitative understanding low)
- Reduced, Gonadotropin releasing hormone, hypothalamus -> Reduced, Luteinizing hormone (LH), plasma (adjacent, evidence high, quantitative understanding moderate)
- Reduced, Luteinizing hormone (LH), plasma -> Reduced, Maturation inducing steroid, plasma (adjacent, evidence high, quantitative understanding low)
- Reduced, Maturation inducing steroid, plasma -> Reduced, Maturation inducing steroid receptor signalling, oocyte (adjacent, evidence high, quantitative understanding low)
- Reduced, Maturation inducing steroid receptor signalling, oocyte -> Increased, cyclic adenosine monophosphate (adjacent, evidence moderate, quantitative understanding low)
- Increased, cyclic adenosine monophosphate -> Reduced, Meiotic prophase I/metaphase I transition, oocyte (adjacent, evidence high, quantitative understanding low)
- Reduced, Meiotic prophase I/metaphase I transition, oocyte -> Reduced, Reproductive Success (adjacent, evidence high, quantitative understanding low)
- Reduced, Reproductive Success -> Decrease, Population growth rate (adjacent, evidence moderate, quantitative understanding low)

Taxa (evidence): Human, rat, mouse, goldfish (low)
Life stages: Adult, reproductively mature (high)
Sex: Female (high)

Name: Cyclooxygenase inhibition leading to reproductive dysfunction via interference with meiotic prophase I /metaphase I transition
Adverse outcome pathway 102, AOP-Wiki. Short name: Cyclooxygenase inhibition  4

Evidence for chemical initiation (Inhibition, Cyclooxygenase activity):
Non-steroidal anti-inflammatory drugs have been specifically designed to inhibit cyclooxygenase active site of PTGS; these mechanisms of inhibition are well characterized (Simmons et al, 2004). NSAIDs interfere with COX site via multiple mechanisms including competitive inhibition (most NSAIDs compete for active site with arachidonic acid) and covalent modification (irreversible acetylation) of COX (e.g., aspirin) (Simmons et al., 2004; Willoughby et al., 2011). NSAIDs display different levels of selectivity for the COX-1 vs. COX-2 isoforms (Simmons et al., 2004). Majority of NSAIDs inhibit both isoforms (with variable levels of selectivity for COX-1 vs. COX-2), but several have been designed to preferentially inhibit COX-2 (Bacchi et al., 2012). Recently, COX-1 specific inhibitors have been developed and their therapeutic potential is being explored (Liedtke et al., 2012). Most extensive evidence regarding chemical initiation of this event comes from the mammalian literature and relates to NSAIDs.
In addition to NSAIDs, common environmental contaminants of diverse chemical structures and uses (e.g., parabens, phthalates, benzophenones) have been postulated to inhibit prostaglandin synthesis via COX inhibition (Kristensen et al., 2011). U.S. EPA’s high throughput screening program (ACToR, epa.gov) indicated COX as a frequent contaminant target - 61% of 143 tested chemicals inhibited COX-1 and 59% of 106 inhibited COX-2 activity. Several chemicals were either similar in potency (e.g., monobutylphthalate) or more potent than NSAIDs (e.g., insecticide emamectin benzoate and industrial intermediary 1-Chloro-4-nitrobenzene were more potent inhibitors of COX2 than NSAID celecoxib, which was specifically designed to inhibit COX-2). Mechanisms of inhibition for these chemicals are not well elucidated.

Regulatory relevance (Decrease, Population growth rate):
Maintenance of sustainable fish and wildlife populations (i.e., adequate to ensure long-term delivery of valued ecosystem services) is a widely accepted regulatory goal upon which risk assessments and risk management decisions are based.